Module: Thiamine salvage pathway, HMP/HET => TMP
KEGG module M00899
Class: Pathway modules > Metabolism of cofactors and vitamins > Cofactor and vitamin metabolism

Reaction steps:
1. 5-(2-Hydroxyethyl)-4-methylthiazole => 4-Methyl-5-(2-phosphooxyethyl)thiazole. ATP + 5-(2-Hydroxyethyl)-4-methylthiazole <=> ADP + 4-Methyl-5-(2-phosphooxyethyl)thiazole (R04448, EC 2.7.1.50); catalysed by hydroxyethylthiazole kinase (thiM, K00878). Genes: Arabidopsis AT3G24030; E. coli thiM.
2. New starting compound: 4-Amino-5-hydroxymethyl-2-methylpyrimidine => 4-Amino-2-methyl-5-(phosphooxymethyl)pyrimidine. ATP + 4-Amino-5-hydroxymethyl-2-methylpyrimidine <=> ADP + 4-Amino-2-methyl-5-(phosphooxymethyl)pyrimidine (R03471, EC 2.7.1.49); catalysed by hydroxymethylpyrimidine/phosphomethylpyrimidine kinase (thiD, K00941), hydroxymethylpyrimidine kinase / phosphomethylpyrimidine kinase / thiamine-phosphate diphosphorylase (thiDE, K14153), hydroxymethylpyrimidine kinase / phosphomethylpyrimidine kinase / thiamine-phosphate diphosphorylase (thiDN, K21219). Genes: Arabidopsis TH1; E. coli thiD.
3. 4-Amino-2-methyl-5-(phosphooxymethyl)pyrimidine => 4-Amino-5-hydroxymethyl-2-methylpyrimidine diphosphate. ATP + 4-Amino-2-methyl-5-(phosphooxymethyl)pyrimidine <=> ADP + 4-Amino-5-hydroxymethyl-2-methylpyrimidine diphosphate (R04509, EC 2.7.4.7); catalysed by hydroxymethylpyrimidine/phosphomethylpyrimidine kinase (thiD, K00941), hydroxymethylpyrimidine kinase / phosphomethylpyrimidine kinase / thiamine-phosphate diphosphorylase (thiDE, K14153), hydroxymethylpyrimidine kinase / phosphomethylpyrimidine kinase / thiamine-phosphate diphosphorylase (thiDN, K21219). Genes: Arabidopsis TH1; E. coli thiD.
4. 4-Amino-5-hydroxymethyl-2-methylpyrimidine diphosphate + 4-Methyl-5-(2-phosphooxyethyl)thiazole => Thiamin monophosphate. 4-Amino-5-hydroxymethyl-2-methylpyrimidine diphosphate + 4-Methyl-5-(2-phosphooxyethyl)thiazole <=> Diphosphate + Thiamin monophosphate (R03223, EC 2.5.1.3); catalysed by thiamine-phosphate pyrophosphorylase (thiE, K00788), hydroxymethylpyrimidine kinase / phosphomethylpyrimidine kinase / thiamine-phosphate diphosphorylase (thiDE, K14153), hydroxymethylpyrimidine kinase / phosphomethylpyrimidine kinase / thiamine-phosphate diphosphorylase (thiDN, K21219). Genes: Arabidopsis TH1; E. coli thiE.

Required orthologs, block by block:
1. hydroxyethylthiazole kinase (thiM, K00878)
2. [hydroxymethylpyrimidine/phosphomethylpyrimidine kinase (thiD, K00941), then thiamine-phosphate pyrophosphorylase (thiE, K00788)] or hydroxymethylpyrimidine kinase / phosphomethylpyrimidine kinase / thiamine-phosphate diphosphorylase (thiDE, K14153) or hydroxymethylpyrimidine kinase / phosphomethylpyrimidine kinase / thiamine-phosphate diphosphorylase (thiDN, K21219)

Logical definition:
K00878 ((K00941 K00788),K14153,K21219)

Organisms with the complete set:
  3496 genomes: Bacteria 3129, Plants 169, Archaea 157, Other 40, Protists 1
  Including Arabidopsis thaliana (thale cress), Escherichia coli K-12 MG1655, Bacillus subtilis subsp. subtilis 168

Pathways:
  Thiamine metabolism (map00730)
  Metabolic pathways (map01100)
